Organism: Methylobacillus flagellatus (strain ATCC 51484 / DSM 6875 / VKM B-1610 / KT)

Sub-pathway: L-tryptophan from chorismate
Step 2 of 5: Anthranilate phosphoribosyltransferase, gene trpD (Mfla_2467), UniProt Q1GYF5, EC 2.4.2.18
  N-(5-phospho-beta-D-ribosyl)anthranilate + diphosphate = 5-phospho-alpha-D-ribose 1-diphosphate + anthranilate [RHEA:11768]
  Cofactors: Mg(2+)
  Function: Catalyzes the transfer of the phosphoribosyl group of 5-phosphorylribose-1-pyrophosphate (PRPP) to anthranilate to yield N-(5'-phosphoribosyl)-anthranilate (PRA).
  Evidence for the pathway: by sequence model
Step 5 of 5: Tryptophan synthase beta chain, gene trpB (Mfla_1698), UniProt Q1H0M1, EC 4.2.1.20
  (1S,2R)-1-C-(indol-3-yl)glycerol 3-phosphate + L-serine = D-glyceraldehyde 3-phosphate + L-tryptophan + H2O [RHEA:10532]
  Cofactors: pyridoxal 5'-phosphate
  Function: The beta subunit is responsible for the synthesis of L-tryptophan from indole and L-serine.
  Evidence for the pathway: by sequence model

Pathway: L-tryptophan biosynthesis (amino-acid biosynthesis) in Methylobacillus flagellatus (strain ATCC 51484 / DSM 6875 / VKM B-1610 / KT).
